# Col22a1
Organism: Mus musculus

Receptors in cell-cell communication lists:
Itga1+Itgb1: listed by LIANA mouse consensus
Itga10+Itgb1: listed by LIANA mouse consensus
Itga11+Itgb1: listed by LIANA mouse consensus
Itga2+Itgb1: listed by LIANA mouse consensus